Protein: Foxp1 (forkhead box P1)
Species: Mus musculus
Database: PhosphoSitePlus regulatory sites
Protein type: C2H2-type zinc finger protein; Cell cycle regulation; DNA-binding; Transcription factor
UniProt: P58462

Modified sites with a known effect (2):
- S468 phosphorylation: GPIRRRYsDKYNVPI | function: intracellular localization | PMID 26171970
- K664 sumoylation: AVHPIHVkEEPLDPE | function: molecular association, regulation | process: cell differentiation, altered; cell motility, induced; cell growth, induced; cytoskeletal reorganization | protein binding: HDAC1 (disrupted); HDAC2 (disrupted); MTA2 (disrupted); MTA1 (disrupted) | PMID 29138280
